SCYL3: pathway-derived functional interactions
Reactome functional interaction network. Organism: Homo sapiens.

SCYL3 is acted on by [expression control] STAT3.